C1orf116: innate immunity interactions
Curated in InnateDB. Organism: Homo sapiens.

- C1orf116 interacts with SMAD2 (physical association). tandem affinity purification, keratinocyte, keratinocyte cell line, PMID 18729074; affinity chromatography technology, PMID 18729074
- C1orf116 interacts with SMAD3 (physical association). tandem affinity purification, keratinocyte, keratinocyte cell line, PMID 18729074; affinity chromatography technology, PMID 18729074